Pathway: L-histidine biosynthesis
Organism: Variovorax paradoxus (strain S110)

Class: Amino-acid biosynthesis

Sub-pathway: L-histidine from 5-phospho-alpha-D-ribose 1-diphosphate
Step 1 of 9: ATP phosphoribosyltransferase, gene hisG (Vapar_1164), UniProt C5CQI9, EC 2.4.2.17
  1-(5-phospho-beta-D-ribosyl)-ATP + diphosphate = 5-phospho-alpha-D-ribose 1-diphosphate + ATP [RHEA:18473]
  Location: Cytoplasm
  Evidence for the pathway: by sequence model
Step 1 of 9: ATP phosphoribosyltransferase regulatory subunit, gene hisZ (Vapar_2197), UniProt C5CXH6
  Location: Cytoplasm
  Function: Required for the first step of histidine biosynthesis. May allow the feedback regulation of ATP phosphoribosyltransferase activity by histidine.
  Evidence for the pathway: by sequence model
Step 2 of 9: Phosphoribosyl-ATP pyrophosphatase, gene hisE (Vapar_1177), UniProt C5CQK2, EC 3.6.1.31
  1-(5-phospho-beta-D-ribosyl)-ATP + H2O = 1-(5-phospho-beta-D-ribosyl)-5'-AMP + diphosphate + H(+) [RHEA:22828]
  Location: Cytoplasm
  Evidence for the pathway: by sequence model
Step 4 of 9: 1-(5-phosphoribosyl)-5-[(5-phosphoribosylamino)methylideneamino] imidazole-4-carboxamide isomerase, gene hisA (Vapar_1170), UniProt C5CQJ5, EC 5.3.1.16
  1-(5-phospho-beta-D-ribosyl)-5-[(5-phospho-beta-D-ribosylamino)methylideneamino]imidazole-4-carboxamide = 5-[(5-phospho-1-deoxy-D-ribulos-1-ylimino)methylamino]-1-(5-phospho-beta-D-ribosyl)imidazole-4-carboxamide [RHEA:15469]
  Location: Cytoplasm
  Evidence for the pathway: by sequence model
Step 5 of 9: Imidazole glycerol phosphate synthase subunit HisF, gene hisF (Vapar_1175), UniProt C5CQK0, EC 4.3.2.10
  5-[(5-phospho-1-deoxy-D-ribulos-1-ylimino)methylamino]-1-(5-phospho-beta-D-ribosyl)imidazole-4-carboxamide + L-glutamine = D-erythro-1-(imidazol-4-yl)glycerol 3-phosphate + 5-amino-1-(5-phospho-beta-D-ribosyl)imidazole-4-carboxamide + L-glutamate + H(+) [RHEA:24793]
  Location: Cytoplasm
  Evidence for the pathway: by sequence model
